Reaction: (2R,3E)-phycocyanobilin + an apo-[C-phycocyanin alpha-subunit] = a [C-phycocyanin alpha-subunit]-Cys84-phycocyanobilin
Mass and charge balanced.
Compounds:
- (2R,3E)-phycocyanobilin (MNXM1100591; metacycM:CPD-17222), C33H36N4O6, charge -2, SMILES C/C=C1C(=C/C2=C(C)C(CCC(=O)[O-])=C(/C=C3\N=C(/C=C4\NC(=O)C(CC)=C4C)C(C)=C3CCC(=O)[O-])N2)/NC(=O)[C@@H]/1C
- an apo-[C-phycocyanin alpha-subunit] (MNXM148904; metacycM:Apo-alpha-C-Phycocyanins), C3H5NOS*2, charge 0, SMILES [*]N[C@@H](CS)C([*])=O
- a [C-phycocyanin alpha-subunit]-Cys84-phycocyanobilin (MNXM148727; metacycM:Alpha-C-phycocyanin-PCB84), C36H41N5O7S*2, charge -2, SMILES [*]N[C@@H](CSC(C)C1/C(=C/C2=C(C)C(CCC(=O)[O-])=C(/C=C3\N=C(/C=C4\NC(=O)C(CC)=C4C)C(C)=C3CCC(=O)[O-])N2)NC(=O)[C@@H]1C)C([*])=O

The same reaction in each source database:
- MetaCyc: a [C-phycocyanin alpha-subunit]-Cys84-phycocyanobilin <= an apo-[C-phycocyanin alpha-subunit] + (2R,3E)-phycocyanobilin

Names: C-phycocyanin alpha-cysteine-84 phycocyanobilin lyase
EC numbers: 4.4.1.32 (C-phycocyanin alpha-cysteine-84 phycocyanobilin lyase)
Source identifiers: MetaCyc RXN-15984
MetaNetX MNXR119755
